Pathway figure: Interaction between lipid metabolism and macrophage polarization in atherosclerosis
Paper: Interaction between lipid metabolism and macrophage polarization in atherosclerosis. Xinge Wang, et al. iScience. 2025 Apr 18;28(4). PMC11978336, F5
Automatic matches of the figure's words to Homo sapiens gene names (unchecked): ABCA1, ABCG1, NLRP3, TLR4, IL10

Caption: Mechanisms associated with “lipid-inflammatory” interactions in atherosclerosis (AS)① Palmitic acid (PA) converts macrophages to the M1 type, which exacerbate the inflammatory response by upregulating the TLR4/NF-κB signaling pathway; ② excess free cholesterol and 25-hydroxycholesterol (25-HC) promote NF-κB-mediated inflammatory responses through the TLR4 pathway; ③ oxysterols and oleamide polarize macrophages toward the M1 type by activating HIF-1α or NLRP3 inflammatory vesicles in macrophages; ④ activation of PPARα and PPARγ attenuates free fatty acid (FFA) and TG accumulation in macrophages by inhibiting FATP1; ⑤ activation of PPARα and PPARγ attenuates FFA and TG accumulation in macrophages by inhibiting FATP1; ⑥ macrophages accelerate the conversion to foam cells by reducing the expression of ABCA1 and ABCG1 expression; ⑦ phosphatidylethanolamine (PE) improves AS plaque stability through PPARγ-mediated anti-inflammatory properties; ⑧ oleoyl ethanol amide (OEA) activates PPARα, which, inhibits ox-LDL production and reverses the inflammatory response; it promotes M2 macrophage polarization via the AMPK-PPARα pathway
